TPO
Type: protein
Organism: Homo sapiens
Identifier: P07202
Protein name: Thyroid peroxidase

Curated causal relations that act on it:
1. iodide (small molecule) up-regulates the activity of TPO by chemical activation.
  Evidence (PMID 23349248; Homo sapiens, thyroid follicle): After transport through the apical membrane, Iodide is covalently bound to the tyrosyl residues of Tg by thyroid peroxidase (TPO).
2. FOXE1 (Forkhead box protein E1) increases the expression of TPO by transcriptional regulation.
  Evidence (PMID 27347897; Homo sapiens, hypophysis): TSH regulates TPO expression through the cAMP pathway and acts with thyroid-specific transcription factors such as TTF-1, TTF-2 and Pax-8
3. NKX2-1 (Homeobox protein Nkx-2.1) increases the expression of TPO by transcriptional regulation.
  Evidence (PMID 27347897; Homo sapiens, hypophysis): TSH regulates TPO expression through the cAMP pathway and acts with thyroid-specific transcription factors such as TTF-1, TTF-2 and Pax-8.
4. PAX8 (Paired box protein Pax-8) increases the expression of TPO by transcriptional regulation.
  Evidence (PMID 27347897; Homo sapiens, hypophysis): TSH regulates TPO expression through the cAMP pathway and acts with thyroid-specific transcription factors such as TTF-1, TTF-2 and Pax-8.
5. bisphenol A (chemical) down-regulates the activity of TPO by chemical inhibition.
  Evidence (PMID 17379648; in vitro): Half-maximal inhibition of TPO by BPA and F21388 occurred at 174 and 37.5 mol/liter in the guaiacol assay.